# ATP-binding cassette, subfamily B, multidrug efflux pump
KEGG ortholog K18894

[Pathways]
* ABC transporters (map02010)

[Functional classification]
* KEGG Orthology (KO) > Brite Hierarchies > Protein families: signaling and cellular processes > Transporters
* Transporters > ABC transporters, eukaryotic type > ABCB (MDR/TAP) subfamily > ABCB-BAC subgroup

[Genes in model organisms]
* Mycobacterium tuberculosis H37Rv: Rv0194

[Cross-references]
* COG: COG1132
* TC: 3.A.1.106.6

[References]
* Danilchanka O et al. Identification of a novel multidrug efflux pump of Mycobacterium tuberculosis. Antimicrob Agents Chemother 52:2503-11 (2008) doi:10.1128/AAC.00298-08
